di(2-picolyl)amine-3(bromoacetyl)coumarin
Homo sapiens, Comparative Toxicogenomics Database, MeSH C000627634

Interactions in context:
- CAT protein inhibits the reaction [[cupric chloride co-treated with di(2-picolyl)amine-3(bromoacetyl)coumarin] results in increased expression of BAX protein] (PMID 29803612)
- [cupric chloride co-treated with di(2-picolyl)amine-3(bromoacetyl)coumarin] results in increased expression of BAX protein (PMID 29803612)
- Ethanol inhibits the reaction [[cupric chloride co-treated with di(2-picolyl)amine-3(bromoacetyl)coumarin] results in increased expression of BAX protein] (PMID 29803612)
- Mannitol inhibits the reaction [[cupric chloride co-treated with di(2-picolyl)amine-3(bromoacetyl)coumarin] results in increased expression of BAX protein] (PMID 29803612)
- neocuproine inhibits the reaction [[cupric chloride co-treated with di(2-picolyl)amine-3(bromoacetyl)coumarin] results in increased expression of BAX protein] (PMID 29803612)
- Thiourea inhibits the reaction [[cupric chloride co-treated with di(2-picolyl)amine-3(bromoacetyl)coumarin] results in increased expression of BAX protein] (PMID 29803612)
- CAT protein inhibits the reaction [[cupric chloride co-treated with di(2-picolyl)amine-3(bromoacetyl)coumarin] results in increased activity of CASP3 protein] (PMID 29803612)
- [cupric chloride co-treated with di(2-picolyl)amine-3(bromoacetyl)coumarin] results in increased activity of CASP3 protein (PMID 29803612)
- Ethanol inhibits the reaction [[cupric chloride co-treated with di(2-picolyl)amine-3(bromoacetyl)coumarin] results in increased activity of CASP3 protein] (PMID 29803612)
- Mannitol inhibits the reaction [[cupric chloride co-treated with di(2-picolyl)amine-3(bromoacetyl)coumarin] results in increased activity of CASP3 protein] (PMID 29803612)
- neocuproine inhibits the reaction [[cupric chloride co-treated with di(2-picolyl)amine-3(bromoacetyl)coumarin] results in increased activity of CASP3 protein] (PMID 29803612)
- Thiourea inhibits the reaction [[cupric chloride co-treated with di(2-picolyl)amine-3(bromoacetyl)coumarin] results in increased activity of CASP3 protein] (PMID 29803612)
- CAT protein inhibits the reaction [[cupric chloride co-treated with di(2-picolyl)amine-3(bromoacetyl)coumarin] results in increased expression of TP53 protein] (PMID 29803612)
- [cupric chloride co-treated with di(2-picolyl)amine-3(bromoacetyl)coumarin] results in increased expression of TP53 protein (PMID 29803612)
- Ethanol inhibits the reaction [[cupric chloride co-treated with di(2-picolyl)amine-3(bromoacetyl)coumarin] results in increased expression of TP53 protein] (PMID 29803612)
- Mannitol inhibits the reaction [[cupric chloride co-treated with di(2-picolyl)amine-3(bromoacetyl)coumarin] results in increased expression of TP53 protein] (PMID 29803612)
- neocuproine inhibits the reaction [[cupric chloride co-treated with di(2-picolyl)amine-3(bromoacetyl)coumarin] results in increased expression of TP53 protein] (PMID 29803612)
- Thiourea inhibits the reaction [[cupric chloride co-treated with di(2-picolyl)amine-3(bromoacetyl)coumarin] results in increased expression of TP53 protein] (PMID 29803612)

Effects on cell and tissue processes:
- CAT protein inhibits the reaction [[cupric chloride co-treated with di(2-picolyl)amine-3(bromoacetyl)coumarin] results in increased apoptotic DNA fragmentation], in Lymphocytes (PMID 29803612)
- [cupric chloride co-treated with di(2-picolyl)amine-3(bromoacetyl)coumarin] affects apoptotic DNA fragmentation, in Lymphocytes (PMID 29803612)
- Ethanol inhibits the reaction [[cupric chloride co-treated with di(2-picolyl)amine-3(bromoacetyl)coumarin] results in increased apoptotic DNA fragmentation], in Lymphocytes (PMID 29803612)
- Mannitol inhibits the reaction [[cupric chloride co-treated with di(2-picolyl)amine-3(bromoacetyl)coumarin] results in increased apoptotic DNA fragmentation], in Lymphocytes (PMID 29803612)
- neocuproine inhibits the reaction [[cupric chloride co-treated with di(2-picolyl)amine-3(bromoacetyl)coumarin] results in increased apoptotic DNA fragmentation], in Lymphocytes (PMID 29803612)
- Thiourea inhibits the reaction [[cupric chloride co-treated with di(2-picolyl)amine-3(bromoacetyl)coumarin] results in increased apoptotic DNA fragmentation], in Lymphocytes (PMID 29803612)
- CAT protein inhibits the reaction [[cupric chloride co-treated with di(2-picolyl)amine-3(bromoacetyl)coumarin] results in increased apoptotic process], in Lymphocytes (PMID 29803612)
- [cupric chloride co-treated with di(2-picolyl)amine-3(bromoacetyl)coumarin] results in increased apoptotic process, in Lymphocytes (PMID 29803612)
- Ethanol inhibits the reaction [[cupric chloride co-treated with di(2-picolyl)amine-3(bromoacetyl)coumarin] results in increased apoptotic process], in Lymphocytes (PMID 29803612)
- Mannitol inhibits the reaction [[cupric chloride co-treated with di(2-picolyl)amine-3(bromoacetyl)coumarin] results in increased apoptotic process], in Lymphocytes (PMID 29803612)
- neocuproine inhibits the reaction [[cupric chloride co-treated with di(2-picolyl)amine-3(bromoacetyl)coumarin] results in increased apoptotic process], in Lymphocytes (PMID 29803612)
- Thiourea inhibits the reaction [[cupric chloride co-treated with di(2-picolyl)amine-3(bromoacetyl)coumarin] results in increased apoptotic process], in Lymphocytes (PMID 29803612)
- CAT protein inhibits the reaction [[cupric chloride co-treated with di(2-picolyl)amine-3(bromoacetyl)coumarin] results in decreased cell population proliferation], in MCF-7 Cells (PMID 29803612)
- CAT protein inhibits the reaction [[cupric chloride co-treated with di(2-picolyl)amine-3(bromoacetyl)coumarin] results in decreased cell population proliferation], in HCT116 Cells (PMID 29803612)
- CAT protein inhibits the reaction [[cupric chloride co-treated with di(2-picolyl)amine-3(bromoacetyl)coumarin] results in decreased cell population proliferation], in Lymphocytes (PMID 29803612)
- [cupric chloride co-treated with di(2-picolyl)amine-3(bromoacetyl)coumarin] results in decreased cell population proliferation, in MCF-7 Cells (PMID 29803612)
- [cupric chloride co-treated with di(2-picolyl)amine-3(bromoacetyl)coumarin] results in decreased cell population proliferation, in HCT116 Cells (PMID 29803612)
- [cupric chloride co-treated with di(2-picolyl)amine-3(bromoacetyl)coumarin] results in decreased cell population proliferation, in Lymphocytes (PMID 29803612)
- Ethanol inhibits the reaction [[cupric chloride co-treated with di(2-picolyl)amine-3(bromoacetyl)coumarin] results in decreased cell population proliferation], in MCF-7 Cells (PMID 29803612)
- Ethanol inhibits the reaction [[cupric chloride co-treated with di(2-picolyl)amine-3(bromoacetyl)coumarin] results in decreased cell population proliferation], in HCT116 Cells (PMID 29803612)
- Ethanol inhibits the reaction [[cupric chloride co-treated with di(2-picolyl)amine-3(bromoacetyl)coumarin] results in decreased cell population proliferation], in Lymphocytes (PMID 29803612)
- Mannitol inhibits the reaction [[cupric chloride co-treated with di(2-picolyl)amine-3(bromoacetyl)coumarin] results in decreased cell population proliferation], in MCF-7 Cells (PMID 29803612)
- Mannitol inhibits the reaction [[cupric chloride co-treated with di(2-picolyl)amine-3(bromoacetyl)coumarin] results in decreased cell population proliferation], in HCT116 Cells (PMID 29803612)
- Mannitol inhibits the reaction [[cupric chloride co-treated with di(2-picolyl)amine-3(bromoacetyl)coumarin] results in decreased cell population proliferation], in Lymphocytes (PMID 29803612)
- neocuproine inhibits the reaction [[cupric chloride co-treated with di(2-picolyl)amine-3(bromoacetyl)coumarin] results in decreased cell population proliferation], in MCF-7 Cells (PMID 29803612)
- neocuproine inhibits the reaction [[cupric chloride co-treated with di(2-picolyl)amine-3(bromoacetyl)coumarin] results in decreased cell population proliferation], in HCT116 Cells (PMID 29803612)
- neocuproine inhibits the reaction [[cupric chloride co-treated with di(2-picolyl)amine-3(bromoacetyl)coumarin] results in decreased cell population proliferation], in Lymphocytes (PMID 29803612)
- Thiourea inhibits the reaction [[cupric chloride co-treated with di(2-picolyl)amine-3(bromoacetyl)coumarin] results in decreased cell population proliferation], in MCF-7 Cells (PMID 29803612)
- Thiourea inhibits the reaction [[cupric chloride co-treated with di(2-picolyl)amine-3(bromoacetyl)coumarin] results in decreased cell population proliferation], in HCT116 Cells (PMID 29803612)
- Thiourea inhibits the reaction [[cupric chloride co-treated with di(2-picolyl)amine-3(bromoacetyl)coumarin] results in decreased cell population proliferation], in Lymphocytes (PMID 29803612)
- CAT protein inhibits the reaction [[cupric chloride co-treated with di(2-picolyl)amine-3(bromoacetyl)coumarin] results in increased cellular response to DNA damage stimulus], in Lymphocytes (PMID 29803612)
- [cupric chloride co-treated with di(2-picolyl)amine-3(bromoacetyl)coumarin] results in increased cellular response to DNA damage stimulus, in Lymphocytes (PMID 29803612)
- Ethanol inhibits the reaction [[cupric chloride co-treated with di(2-picolyl)amine-3(bromoacetyl)coumarin] results in increased cellular response to DNA damage stimulus], in Lymphocytes (PMID 29803612)
- Mannitol inhibits the reaction [[cupric chloride co-treated with di(2-picolyl)amine-3(bromoacetyl)coumarin] results in increased cellular response to DNA damage stimulus], in Lymphocytes (PMID 29803612)
- neocuproine inhibits the reaction [[cupric chloride co-treated with di(2-picolyl)amine-3(bromoacetyl)coumarin] results in increased cellular response to DNA damage stimulus], in Lymphocytes (PMID 29803612)
- Thiourea inhibits the reaction [[cupric chloride co-treated with di(2-picolyl)amine-3(bromoacetyl)coumarin] results in increased cellular response to DNA damage stimulus], in Lymphocytes (PMID 29803612)
- CAT protein inhibits the reaction [[cupric chloride co-treated with di(2-picolyl)amine-3(bromoacetyl)coumarin] results in increased lipid catabolic process], in Lymphocytes (PMID 29803612)
- [cupric chloride co-treated with di(2-picolyl)amine-3(bromoacetyl)coumarin] results in increased lipid catabolic process, in Lymphocytes (PMID 29803612)
- Ethanol inhibits the reaction [[cupric chloride co-treated with di(2-picolyl)amine-3(bromoacetyl)coumarin] results in increased lipid catabolic process], in Lymphocytes (PMID 29803612)
- Mannitol inhibits the reaction [[cupric chloride co-treated with di(2-picolyl)amine-3(bromoacetyl)coumarin] results in increased lipid catabolic process], in Lymphocytes (PMID 29803612)
- neocuproine inhibits the reaction [[cupric chloride co-treated with di(2-picolyl)amine-3(bromoacetyl)coumarin] results in increased lipid catabolic process], in Lymphocytes (PMID 29803612)
- Thiourea inhibits the reaction [[cupric chloride co-treated with di(2-picolyl)amine-3(bromoacetyl)coumarin] results in increased lipid catabolic process], in Lymphocytes (PMID 29803612)
- CAT protein inhibits the reaction [[cupric chloride co-treated with di(2-picolyl)amine-3(bromoacetyl)coumarin] affects plasma membrane organization], in Lymphocytes (PMID 29803612)
- [cupric chloride co-treated with di(2-picolyl)amine-3(bromoacetyl)coumarin] affects plasma membrane organization, in Lymphocytes (PMID 29803612)
- Ethanol inhibits the reaction [[cupric chloride co-treated with di(2-picolyl)amine-3(bromoacetyl)coumarin] affects plasma membrane organization], in Lymphocytes (PMID 29803612)
- Mannitol inhibits the reaction [[cupric chloride co-treated with di(2-picolyl)amine-3(bromoacetyl)coumarin] affects plasma membrane organization], in Lymphocytes (PMID 29803612)
- neocuproine inhibits the reaction [[cupric chloride co-treated with di(2-picolyl)amine-3(bromoacetyl)coumarin] affects plasma membrane organization], in Lymphocytes (PMID 29803612)
- Thiourea inhibits the reaction [[cupric chloride co-treated with di(2-picolyl)amine-3(bromoacetyl)coumarin] affects plasma membrane organization], in Lymphocytes (PMID 29803612)
- CAT protein inhibits the reaction [[cupric chloride co-treated with di(2-picolyl)amine-3(bromoacetyl)coumarin] results in increased protein oxidation], in Lymphocytes (PMID 29803612)
- [cupric chloride co-treated with di(2-picolyl)amine-3(bromoacetyl)coumarin] results in increased protein oxidation, in Lymphocytes (PMID 29803612)
- Ethanol inhibits the reaction [[cupric chloride co-treated with di(2-picolyl)amine-3(bromoacetyl)coumarin] results in increased protein oxidation], in Lymphocytes (PMID 29803612)
- Mannitol inhibits the reaction [[cupric chloride co-treated with di(2-picolyl)amine-3(bromoacetyl)coumarin] results in increased protein oxidation], in Lymphocytes (PMID 29803612)
- neocuproine inhibits the reaction [[cupric chloride co-treated with di(2-picolyl)amine-3(bromoacetyl)coumarin] results in increased protein oxidation], in Lymphocytes (PMID 29803612)
- Thiourea inhibits the reaction [[cupric chloride co-treated with di(2-picolyl)amine-3(bromoacetyl)coumarin] results in increased protein oxidation], in Lymphocytes (PMID 29803612)
- CAT protein inhibits the reaction [[cupric chloride co-treated with di(2-picolyl)amine-3(bromoacetyl)coumarin] results in increased reactive oxygen species biosynthetic process], in Lymphocytes (PMID 29803612)
- [cupric chloride co-treated with di(2-picolyl)amine-3(bromoacetyl)coumarin] results in increased reactive oxygen species biosynthetic process, in Lymphocytes (PMID 29803612)
- neocuproine inhibits the reaction [[cupric chloride co-treated with di(2-picolyl)amine-3(bromoacetyl)coumarin] results in increased reactive oxygen species biosynthetic process], in Lymphocytes (PMID 29803612)
- CAT protein inhibits the reaction [[cupric chloride co-treated with di(2-picolyl)amine-3(bromoacetyl)coumarin] affects regulation of mitochondrial membrane potential], in Lymphocytes (PMID 29803612)
- [cupric chloride co-treated with di(2-picolyl)amine-3(bromoacetyl)coumarin] affects regulation of mitochondrial membrane potential, in Lymphocytes (PMID 29803612)
- Ethanol inhibits the reaction [[cupric chloride co-treated with di(2-picolyl)amine-3(bromoacetyl)coumarin] affects regulation of mitochondrial membrane potential], in Lymphocytes (PMID 29803612)
- Mannitol inhibits the reaction [[cupric chloride co-treated with di(2-picolyl)amine-3(bromoacetyl)coumarin] affects regulation of mitochondrial membrane potential], in Lymphocytes (PMID 29803612)
- neocuproine inhibits the reaction [[cupric chloride co-treated with di(2-picolyl)amine-3(bromoacetyl)coumarin] affects regulation of mitochondrial membrane potential], in Lymphocytes (PMID 29803612)
- Thiourea inhibits the reaction [[cupric chloride co-treated with di(2-picolyl)amine-3(bromoacetyl)coumarin] affects regulation of mitochondrial membrane potential], in Lymphocytes (PMID 29803612)
- neocuproine inhibits the reaction [[cupric chloride co-treated with di(2-picolyl)amine-3(bromoacetyl)coumarin] results in increased superoxide anion generation], in Lymphocytes (PMID 29803612)
- [cupric chloride co-treated with di(2-picolyl)amine-3(bromoacetyl)coumarin] results in increased superoxide dismutase activity, in Lymphocytes (PMID 29803612)
